MIR6790 (Homo sapiens): relations recorded in Comparative Toxicogenomics Database

MIR6790 is affected by decabromodiphenyl ether [PMID 34166751].